Lufironil (USAN/INN)
KEGG drug D04793

Properties
* Formula: C13H19N3O4
* Exact mass: 281.1376
* Mol weight: 281.31

Efficacy
* Hepatoprotectant, Collagen inhibitor

Targets
* P4HA

Pathways of the targets
* Arginine and proline metabolism (hsa00330)

Classification
* Target-based classification of drugs > Enzymes > Oxidoreductases (EC1) > Prolyl 4-hydroxylase > P4HA

Cross-references
* CAS: 128075-79-6
* PubChem: 47206603
* LigandBox: D04793
* J-GLOBAL: J561.830D
